# The Bilastine (Bilastine) Family (TC 8.C.3)

Transporter Classification Database family. Class 8: Accessory Factors Involved in Transport; subclass 8.C: Non-ribosomally synthesized toxins that target channels and carriers.

Bilastine is a nonsedating H(1) antihistamine for the treatment of allergic rhinoconjunctivitis and urticaria. Its in vitro inhibitory effects were assessed on 12 human transporters: four efflux pumps [multidrug resistance protein 1 (MDR1) or P-glycoprotein, breast cancer resistance protein (BCRP), multidrug resistance associated protein 2 (MRP2), and the bile salt export pump) and eight uptake transporters (sodium taurocholate cotransporting polypeptide, organic cation transporter (OCT)1, organic anion transporter OAT1, OAT3, OCT2, OATP2B1, OATP1B1, and OATP1B3) (Lucero et al., 2012). Only mild inhibition was found for MDR1-, OCT1-, and OATP2B1-mediated transport at the highest bilastine concentration assayed (300 μM; half-maximal inhibitory concentration: ≥300 μM). Of MDR1, BCRP, OAT1, OAT3, and OCT2, only MDR1 active transport of bilastine was relevant. It did not appear to be a substrate of OCT2, OAT1, or OAT3; nor was it transported substantially by BCRP. Consequently, bilastine is not an inhibitor of these transporters.